GSTT2 (Homo sapiens): relations recorded in HumanCyc
The pairs below are inferred automatically from reactions and complexes. Any citations are for those, not for the pair itself.

GSTT2 catalyses a step that follows the step catalysed by ESD [PMID 4436331]; ETHE1 [PMID 19136963, 23144459]; GSR [PMID 923580, 947404, 1569062, 4448168, 8182750, 8203914 and 20 more]; GSS [PMID 7646467, 8182750, 8203914, 8331657, 8431482, 9551553 and 17 more]; HAGH; N6AMT1 [PMID 21193388]; TRMT112 [PMID 21193388]; TST [PMID 25225291].